MNXR110104: alpha-N-acetylgalactosaminide alpha-2,6-sialyltransferase

Reaction: CMP (MNXM1103302) + G04461 (MNXM9278) = G04854 (MNXM13332) + CMP-N-acetylneuraminate (MNXM728327)
Not balanced or not checked.
Compounds:
- CMP (MNXM1103302; chebi:60377), C9H12N3O8P, charge -2, SMILES NC1=NC(=O)N([C@@H]2O[C@H](COP(=O)([O-])[O-])[C@@H](O)[C@H]2O)C=C1
- G04461 (MNXM9278; keggG:G04461)
- G04854 (MNXM13332; keggG:G04854)
- CMP-N-acetylneuraminate (MNXM728327; keggG:G10616)
EC numbers: 2.4.3.3 (alpha-N-acetylgalactosaminide alpha-2,6-sialyltransferase)

The same reaction in each source database:
- KEGG R06273: CMP-N-acetylneuraminate + G04854 <=> CMP + G04461
